Murein Recycling in Escherichia coli
Subsystem of Feist2007_EcMetabol_flux2 (BioModels MODEL3023641273), a genome-scale metabolic model of Escherichia coli. It holds 38 reactions and 28 genes.

- D Alanyl D alanine + H2O → 2 D Alanine in the cytosol. D alanine D alanine dipeptidase (EC 3.4.17.14), encoded by ddpX.
- H2O + two disacharide linked murein units tripeptide crosslinked tetrapeptide A2pm D ala middle of chain → two linked disacharide tetrapeptide and tripeptide murein units uncrosslinked middle of chain in the periplasm. murein D D endopeptidase murein3px4p periplasm, encoded by dacB or mepA or pbpG.
- two linked disacharide tetrapeptide and tripeptide murein units uncrosslinked middle of chain → N Acetyl D glucosamine anhydrous N Acetylmuramyl tripeptide + N Acetyl D glucosamine anhydrous N Acetylmuramyl tetrapeptide in the periplasm. murein lytic transglycosylase murein4p3p periplasm, encoded by slt or mltA or mltB or emtA or mltC.
- N Acetyl D glucosamine anhydrous N Acetylmuramyl tripeptide + H2O → L alanine D glutamate meso 2 6 diaminoheptanedioate + N Acetyl D glucosamine anhydrous N Acetylmuramic acid in the periplasm. N Acetyl D glucosamine anhydrous N Acetylmuramyl tripeptide amidase periplasm, encoded by amiB or amiA or amiC.
- ATP [cytosol] + H2O [cytosol] + L alanine D glutamate meso 2 6 diaminoheptanedioate [periplasm] → L alanine D glutamate meso 2 6 diaminoheptanedioate [cytosol] + ADP [cytosol] + H [cytosol] + Phosphate [cytosol]. tripeptide LalaDgluMdap transport via ABC system periplasm, encoded by mppA and oppB and oppC and oppD and oppF.
- L alanine D glutamate meso 2 6 diaminoheptanedioate + H2O → meso 2 6 Diaminoheptanedioate + L alanine D glutamate in the cytosol. L alanyl gamma D glutamyl meso diaminopimelate hydrolase, encoded by mpaA.
- L alanine D glutamate ⇌ L alanine L glutamate in the cytosol. L alanyl gamma glutamate epimerase (EC 5.1.1.20), encoded by ycjG.
- L alanine L glutamate + H2O → L Alanine + L Glutamate in the cytosol. L alanyl gamma L glutamate peptidase (EC 3.4.13.18), encoded by pepD.
- L alanine D glutamate meso 2 6 diaminoheptanedioate + ATP + UDP N acetylmuramate → ADP + H + Phosphate + UDP N acetylmuramoyl L alanyl D gamma glutamyl meso 2 6 diaminopimelate in the cytosol. UDP N acetylmuramateL alanyl gamma D glutamyl meso diaminopimelate ligase, encoded by mpl.
- N Acetyl D glucosamine anhydrous N Acetylmuramic acid [periplasm] + H [periplasm] → N Acetyl D glucosamine anhydrous N Acetylmuramic acid [cytosol] + H [cytosol]. GlcNAc anhMurNAc transport in via proton symport periplasm, encoded by ampG.
- N Acetyl D glucosamine anhydrous N Acetylmuramic acid + H2O → N Acetyl D glucosamine + 1 6 anhydrous N Acetylmuramate in the cytosol. N Acetyl D glucosamine anhydrous N Acetylmuramyl beta 1 4 N acetylglucosaminidase, encoded by nagZ.
- N Acetyl D glucosamine + ATP → N Acetyl D glucosamine 6 phosphate + ADP + H in the cytosol. N acetylglucosamine kinase (EC 2.7.1.59), encoded by nagK.
- 1 6 anhydrous N Acetylmuramate + ATP + H2O → N acetylmuramate 6 phosphate + ADP + H in the cytosol. 1 6 anhydrous N Acetylmuramate kinase, encoded by anmK.
- N Acetyl D glucosamine anhydrous N Acetylmuramyl tripeptide [periplasm] + H [periplasm] → N Acetyl D glucosamine anhydrous N Acetylmuramyl tripeptide [cytosol] + H [cytosol]. GlcNAc anhMurNAc tripeptide transport in via proton symport periplasm, encoded by ampG.
- N Acetyl D glucosamine anhydrous N Acetylmuramyl tripeptide + H2O → L alanine D glutamate meso 2 6 diaminoheptanedioate + N Acetyl D glucosamine anhydrous N Acetylmuramic acid in the cytosol. N Acetyl D glucosamine anhydrous N Acetylmuramyl tripeptide amidase, encoded by ampD.
- N Acetyl D glucosamine anhydrous N Acetylmuramyl tripeptide + H2O → N Acetyl D glucosamine + 1 6 anhydrous N Acetylmuramyl tripeptide in the cytosol. N Acetyl D glucosamine anhydrous N Acetylmuramyl tripeptide beta 1 4 N acetylglucosaminidase, encoded by nagZ.
- 1 6 anhydrous N Acetylmuramyl tripeptide + H2O → L alanine D glutamate meso 2 6 diaminoheptanedioate + 1 6 anhydrous N Acetylmuramate in the cytosol. anhydrous N Acetylmuramyl tripeptide amidase, encoded by ampD.
- N Acetyl D glucosamine anhydrous N Acetylmuramyl tetrapeptide + H2O → L alanine D glutamate meso 2 6 diaminoheptanedioate D alanine + N Acetyl D glucosamine anhydrous N Acetylmuramic acid in the periplasm. N Acetyl D glucosamine anhydrous N Acetylmuramyl tetrapeptide amidase periplasm, encoded by amiC or amiB or amiA.
- L alanine D glutamate meso 2 6 diaminoheptanedioate D alanine + H2O → L alanine D glutamate meso 2 6 diaminoheptanedioate + D Alanine in the periplasm. tetrapeptide L D carboxypeptidase periplasm, no gene assigned.
- ATP [cytosol] + H2O [cytosol] + L alanine D glutamate meso 2 6 diaminoheptanedioate D alanine [periplasm] → L alanine D glutamate meso 2 6 diaminoheptanedioate D alanine [cytosol] + ADP [cytosol] + H [cytosol] + Phosphate [cytosol]. tetrapeptide LalaDgluMdapDala transport via ABC system periplasm, encoded by oppA and oppB and oppC and oppD and oppF.
- L alanine D glutamate meso 2 6 diaminoheptanedioate D alanine + H2O → L alanine D glutamate meso 2 6 diaminoheptanedioate + D Alanine in the cytosol. tetrapeptide L D carboxypeptidase, encoded by ldcA.
- L alanine D glutamate meso 2 6 diaminoheptanedioate D alanine + ATP + UDP N acetylmuramate → ADP + H + Phosphate + UDP N acetylmuramoyl L alanyl D gamma glutamyl meso 2 6 diaminopimelate D alanine in the cytosol. UDP N acetylmuramateL alanyl gamma D glutamyl meso diaminopimelate D alanine ligase, encoded by mpl.
- H2O + UDP N acetylmuramoyl L alanyl D gamma glutamyl meso 2 6 diaminopimelate D alanine → D Alanine + UDP N acetylmuramoyl L alanyl D gamma glutamyl meso 2 6 diaminopimelate in the cytosol. UDP N acetylmuramoyl L alanyl D gamma glutamyl meso 2 6 diaminopimelate D alanine L D carboxypeptidase, encoded by ldcA.
- N Acetyl D glucosamine anhydrous N Acetylmuramyl tetrapeptide + H2O → D Alanine + N Acetyl D glucosamine anhydrous N Acetylmuramyl tripeptide in the periplasm. N Acetyl D glucosamine anhydrous N Acetylmuramyl tetrapeptide L D carboxypeptidase periplasmic, no gene assigned.
- N Acetyl D glucosamine anhydrous N Acetylmuramyl tetrapeptide [periplasm] + H [periplasm] → N Acetyl D glucosamine anhydrous N Acetylmuramyl tetrapeptide [cytosol] + H [cytosol]. GlcNAc anhMurNAc tetrapeptide transport in via proton symport periplasm, encoded by ampG.
- N Acetyl D glucosamine anhydrous N Acetylmuramyl tetrapeptide + H2O → L alanine D glutamate meso 2 6 diaminoheptanedioate D alanine + N Acetyl D glucosamine anhydrous N Acetylmuramic acid in the cytosol. N Acetyl D glucosamine anhydrous N Acetylmuramyl tetrapeptide amidase, encoded by ampD.
- N Acetyl D glucosamine anhydrous N Acetylmuramyl tetrapeptide + H2O → D Alanine + N Acetyl D glucosamine anhydrous N Acetylmuramyl tripeptide in the cytosol. N Acetyl D glucosamine anhydrous N Acetylmuramyl tetrapeptide L D carboxypeptidase, encoded by ldcA.
- N Acetyl D glucosamine anhydrous N Acetylmuramyl tetrapeptide + H2O → N Acetyl D glucosamine + 1 6 anhydrous N Acetylmuramyl tetrapeptide in the cytosol. N Acetyl D glucosamine anhydrous N Acetylmuramyl tetrapeptide beta 1 4 N acetylglucosaminidase, encoded by nagZ.
- 1 6 anhydrous N Acetylmuramyl tetrapeptide + H2O → L alanine D glutamate meso 2 6 diaminoheptanedioate D alanine + 1 6 anhydrous N Acetylmuramate in the cytosol. anhydrous N Acetylmuramyl tetrapeptide amidase, encoded by ampD.
- 1 6 anhydrous N Acetylmuramyl tetrapeptide + H2O → D Alanine + 1 6 anhydrous N Acetylmuramyl tripeptide in the cytosol. anhydrous N Acetylmuramyl tetrapeptide L D carboxypeptidase, encoded by ldcA.
- H2O + two disacharide linked murein units pentapeptide crosslinked tetrapeptide A2pm D ala middle of chain → two linked disacharide pentapeptide and tetrapeptide murein units uncrosslinked middle of chain in the periplasm. murein D D endopeptidase murein5px4p periplasm, encoded by dacB or mepA or pbpG.
- H2O + three disacharide linked murein units tetrapeptide crosslinked tetrapeptide A2pm D ala tetrapeptide corsslinked tetrapeptide A2pm D ala middle of chain → three disacharide linked murein units tetrapeptide crosslinked tetrapeptide A2pm D ala one uncrosslinked tetrapaptide middle of chain in the periplasm. murein D D endopeptidase murein4px4px4p periplasm, encoded by dacB or mepA or pbpG.
- three disacharide linked murein units tetrapeptide crosslinked tetrapeptide A2pm D ala one uncrosslinked tetrapaptide middle of chain → N Acetyl D glucosamine anhydrous N Acetylmuramyl tetrapeptide + two disacharide linked murein units tetrapeptide corsslinked tetrapeptide A2pm D ala middle of chain in the periplasm. murein lytic transglycosylase murein4px4p4p periplasm, encoded by slt or mltA or mltB or emtA or mltC.
- H2O + two disacharide linked murein units tetrapeptide corsslinked tetrapeptide A2pm D ala middle of chain → two linked disacharide tetrapeptide murein units uncrosslinked middle of chain in the periplasm. murein D D endopeptidase murein4px4p periplasm, encoded by dacB or mepA or pbpG.
- two linked disacharide tetrapeptide murein units uncrosslinked middle of chain → 2 N Acetyl D glucosamine anhydrous N Acetylmuramyl tetrapeptide in the periplasm. murein lytic transglycosylase murein4p4p periplasm, encoded by slt or mltA or mltB or emtA or mltC.
- H2O + two disacharide linked murein units tripeptide crosslinked tripeptide A2pm A2pm middle of chain → two linked disacharide tripeptide murein units uncrosslinked middle of chain in the periplasm. murein L D endopeptidase murein3px3p periplasm, no gene assigned.
- two linked disacharide tripeptide murein units uncrosslinked middle of chain → 2 N Acetyl D glucosamine anhydrous N Acetylmuramyl tripeptide in the periplasm. murein lytic transglycosylase murein3p3p periplasm, encoded by slt or mltA or mltB or emtA or mltC.
- H2O + two disacharide linked murein units pentapeptide corsslinked tripeptide A2pm A2pm middle of chain → two linked disacharide pentapeptide and tripeptide murein units uncrosslinked middle of chain in the periplasm. murein L D endopeptidase murein5px3p periplasm, no gene assigned.

Genes: mppA, oppB, oppC, oppD, oppF, ldcA, oppA, nagK, ampD, amiB, amiA, amiC, nagZ, ampG, ddpX, ycjG, anmK, mpaA, pepD, dacB, mepA, pbpG, slt, mltA, mltB, emtA, mltC, mpl